An enzyme

Reaction:
  [protein]-Npi-phospho-L-histidine + 2-O-(alpha-D-mannopyranosyl)-D-glycerate [side 1] = [protein]-L-histidine + 2-O-(6-phospho-alpha-D-mannopyranosyl)-D-glycerate [side 2]

Reactions in KEGG:
  Protein N(pi)-phospho-L-histidine + 2-O-(alpha-D-Mannosyl)-D-glycerate <=> Protein histidine + 2-O-(6-Phospho-alpha-mannosyl)-D-glycerate (R11169)

Substrates:
  [protein]-Npi-phospho-L-histidine; 2-O-(alpha-D-mannopyranosyl)-D-glycerate[side 1]

Products:
  [protein]-L-histidine; 2-O-(6-phospho-alpha-D-mannopyranosyl)-D-glycerate[side 2]

The enzyme described above: protein-Npi-phosphohistidine---2-O-alpha-mannosyl-D-glycerate phosphotransferase
EC 2.7.1.195
Class: Transferases > Transferring phosphorus-containing groups > Phosphotransferases with an alcohol group as acceptor
Systematic name: protein-Npi-phospho-L-histidine:2-O-alpha-mannopyranosyl-D-glycerate Npi-phosphotransferase
Also called: mngA (gene names); 2-O-alpha-mannosyl-D-glycerate PTS permease; EIIMngA; Enzyme IIMngA; Enzyme IIHrsA; EIImannosylglycerate; Frx

Comment:
  This enzyme is a component (known as enzyme II) of a phosphoenolpyruvate (PEP)-dependent, sugar transporting phosphotransferase system (PTS). The system, which is found only in prokaryotes, simultaneously transports its substrate from the periplasm or extracellular space into the cytoplasm and phosphorylates it. The phosphate donor, which is shared among the different systems, is a phospho-carrier protein of low molecular mass that has been phosphorylated by EC 2.7.3.9 (phosphoenolpyruvate---protein phosphotransferase). Enzyme II, on the other hand, is specific for a particular substrate, although in some cases alternative substrates can be transported with lower efficiency. The reaction involves a successive transfer of the phosphate group to several amino acids within the enzyme before the final transfer to the substrate.

Orthologs:
  2-O-A-mannosyl-D-glycerate PTS system EIIABC component (mngA, hrsA, K11200): E. coli mngA

History:
  EC 2.7.1.195 created 1972 as EC 2.7.1.69, part transferred 2016 to EC 2.7.1.195

References:
  Sampaio MM et al. Phosphotransferase-mediated transport of the osmolyte 2-O-alpha-mannosyl-D-glycerate in Escherichia coli occurs by the product of the mngA (hrsA) gene and is regulated by the mngR (farR) gene product acting as repressor. J Biol Chem 279:5537-48 (2004) PMID:14645248
